Ortholog: peroxisome assembly protein 22
KEGG ortholog K28904
Symbol: PEX22

[Pathways]
  Peroxisome - yeast (map04149)
